mancozeb
Oncorhynchus kisutch, Comparative Toxicogenomics Database, MeSH C013099

Mancozeb results in increased activity of protein:
- ACHE (PMID 15261450)
